SLC28 family
Class: transporter

Members:
Sodium/nucleoside cotransporter 1: SLC28A1 (solute carrier family 28 member 1)
Sodium/nucleoside cotransporter 2: SLC28A2 (solute carrier family 28 member 2)
Solute carrier family 28 member 3: SLC28A3 (solute carrier family 28 member 3)